Pathway: L-methionine biosynthesis via de novo pathway
Organism: Escherichia coli (strain UTI89 / UPEC)

Class: Amino-acid biosynthesis

Sub-pathway: L-methionine from L-homocysteine (MetE route)
Step 1 of 1: 5-methyltetrahydropteroyltriglutamate--homocysteine methyltransferase, gene metE (UTI89_C4393), UniProt Q1R4A4, EC 2.1.1.14
  5-methyltetrahydropteroyltri-L-glutamate + L-homocysteine = tetrahydropteroyltri-L-glutamate + L-methionine [RHEA:21196]
  Cofactors: Zn(2+)
  Evidence for the pathway: by sequence model

Sub-pathway: O-succinyl-L-homoserine from L-homoserine
Step 1 of 1: Homoserine O-succinyltransferase, gene metAS (UTI89_C4572), UniProt Q1R3T4, EC 2.3.1.46
  L-homoserine + succinyl-CoA = O-succinyl-L-homoserine + CoA [RHEA:22008]
  Location: Cytoplasm
  Function: Transfers a succinyl group from succinyl-CoA to L-homoserine, forming succinyl-L-homoserine.
  Evidence for the pathway: by sequence model
